Pathway figure: Head and Neck Cancer Susceptibility and Metabolism in Fanconi Anemia
Paper: Head and Neck Cancer Susceptibility and Metabolism in Fanconi Anemia. Tafadzwa Chihanga, et al. Cancers (Basel). 2022 Apr;14(8):2040. PMC9025423, F1
Possible Homo sapiens genes, matched automatically to the figure's text: FANCG, FANCB, FANCM, FANCE, FANCA, FANCL, FANCI, FANCF, FANCC, FANCD2

Caption: The Fanconi anemia (FA) DNA repair pathway specializes in the repair of DNA interstrand cross-links (ICLs). The FA pathway is activated in response to ICL formation. ICLs are recognized by the FANCM protein, which subsequently recruits the FA core complex to chromatin. The FA core complex is a ubiquitin E3 ligase composed of eight FA proteins (FANCA, FANCB, FANCC, FANCE, FANCF, FANCG, FANCL, FANCM; blue circles) as well as FA associated proteins (FAAPs) (white circle). The FA core complex monoubiquitinates the FANCD2:FANCI complex (pink rectangles) in conjunction with the E2 conjugating enzyme FANCT (green rectangle). The activated FANCI:FANCD2 (ID) complex then allows the recruitment of translesion synthesis and homologous recombination complex proteins (orange and purple ovals) to complete DNA repair. Silver spiral strand: interstrand cross link in the DNA double helix. Arrow: activation. FANCS/BRCA1: Breast cancer susceptibility protein 1; FANCN/PALB2: Partner and localizer of BRCA2; FANCJ/BRIP: BRCA interacting protein; FANCW/RFWD3: ring finger and WD repeat domain protein; FANCU/XRCC2: X-ray repair cross complementing protein; FANCP/SLX4: structure-specific endonuclease subunit; FANCD1/BRCA2: Breast cancer susceptibility protein 2; FANCO/RAD51C: Fanconi anemia, complementation group O; FANCR/RAD51: Fanconi anemia, complementation group R; FANCV/REV7: Fanconi anemia, complementation group V; FANCQ/ERCC4: Excision repair, complementing defective, in Chinese hamster, 4. The Fanconi anemia (FA) DNA repair pathway specializes in the repair of DNA interstrand cross-links (ICLs). Available online: https://biorender.com/illustrations (accessed on 11 March 2022).
